Organism: Desulfitobacterium hafniense (strain DSM 10664 / DCB-2)

Sub-pathway: 1-deoxy-D-xylulose 5-phosphate from D-glyceraldehyde 3-phosphate and pyruvate
Step 1 of 1: 1-deoxy-D-xylulose-5-phosphate synthase, gene dxs (Dhaf_3488), UniProt B8FQ45, EC 2.2.1.7
  D-glyceraldehyde 3-phosphate + pyruvate + H(+) = 1-deoxy-D-xylulose 5-phosphate + CO2 [RHEA:12605]
  Cofactors: Mg(2+), thiamine diphosphate
  Function: Catalyzes the acyloin condensation reaction between C atoms 2 and 3 of pyruvate and glyceraldehyde 3-phosphate to yield 1-deoxy-D-xylulose-5-phosphate (DXP).
  Evidence for the pathway: by sequence model

Pathway: 1-deoxy-D-xylulose 5-phosphate biosynthesis (metabolic intermediate biosynthesis) in Desulfitobacterium hafniense (strain DSM 10664 / DCB-2).
